A mathematical model

Component wal_environment
  values: C_m = 1 microF per cm2, gam = 4.8, R_a = 150 ohm cm2, tsi = 1e-06 centi metre, tsi2 = 0.0025 centi metre, tsi3 = 0.0005 centi metre, FF = 96485 C per mol, tau_K = 350 millisecond, tau_Na = 350 millisecond, f_T = 0.0032, tau_K2 = 21875 millisecond, tau_K3 = 21875 millisecond, tau_Na2 = 21875 millisecond, I_K_rest = 1.02 microA per cm2, I_Na_rest = -1.29 microA per cm2, alpha_h_bar = 0.0081 per millisecond, alpha_m_bar = 0.288 per millisecond per millivolt, alpha_n_bar = 0.0131 per millisecond per millivolt, beta_h_bar = 4.38 per millisecond, beta_m_bar = 1.38 per millisecond, beta_n_bar = 0.067 per millisecond, V_m = -46 millivolt, V_n = -40 millivolt, V_h = -45 millivolt, V_a = 70 millivolt, V_S_inf = -78 millivolt, V_h_K_inf = -40 millivolt, A_a = 150 millivolt, A_S_inf = 5.8 millivolt, A_h_K_inf = 7.5 millivolt, K_alpha_h = 14.7 millivolt, K_beta_h = 9 millivolt, K_alpha_m = 10 millivolt, K_alpha_n = 7 millivolt, K_beta_m = 18 millivolt, K_beta_n = 40 millivolt, RR = 8314.41 milliJ per degreeK per mol, TT = 293 degreeK, g_Cl_bar = 19.65 milliS per cm2, g_K_bar = 64.8 milliS per cm2, g_Na_bar = 804 milliS per cm2, G_K = 11.1 milliS per cm2, del = 0.4, K_K = 950 milliM2, K_S = 1 milliM2, K_m_K = 1 milliM, K_m_Na = 13 milliM, S_i = 10 milliM, J_NaK_bar = 0.00175 micro mol per cm2 per second, V_tau = 90 millivolt, vS = -79.0006 millivolt, vT = -79.0006 millivolt, K_t = 10.5759 milliM, K_i = 150.69 milliM, K_e = 6.87573 milliM, K_b = 6.87573 milliM, Na_i = 9.75389 milliM, Na_t = 142.892 milliM, Na_e = 147.572 milliM, eta_Cl = 0.1, eta_IR = 1, eta_DR = 0.45, eta_Na = 0.1, eta_NaK = 0.1, stim_start = 0 millisecond, stim_end = 100000 millisecond, stim_period = 10 millisecond, stim_duration = 0.5 millisecond, stim_amplitude = 750 microA per cm2
  I_T = 1000 / 1 * (vS - vT) / R_a
  d(vS)/dtime = (-(I_ionic_s + I_T)) / C_m
  d(vT)/dtime = (-(I_ionic_t - I_T / gam)) / C_m
  I_ionic_s = I_Cl + I_IR + I_DR + I_Na + I_NaK + I_Ca + I_bCa + I_NaCa + I_pCa + -I_HH
  I_ionic_t = I_Cl_t + I_IR_t + I_DR_t + I_Na_t + I_NaK_t + I_Ca_t + I_bCa_t + I_NaCa_t + I_pCa_t
  d(K_i)/dtime = 1 * ((-f_T) * (I_IR_t + I_DR_t + I_K_rest + (-2) * I_NaK_t) / (1000 / 1 * FF * tsi) - (I_IR + I_DR + I_K_rest + (-2) * I_NaK) / (1000 / 1 * FF * tsi2))
  d(K_t)/dtime = 1 * ((I_IR_t + I_DR_t + I_K_rest + (-2) * I_NaK_t) / (1000 / 1 * FF * tsi) - (K_t - K_e) / tau_K)
  d(K_e)/dtime = 1 * ((I_IR + I_DR + I_K_rest + (-2) * I_NaK) / (1000 / 1 * FF * tsi3) + (K_t - K_e) / tau_K2 + (K_b - K_e) / tau_K3)
  d(Na_i)/dtime = (-f_T) * (I_Na_t + I_Na_rest + 3 * I_NaK_t) / (1000 / 1 * FF * tsi) - (I_Na + I_Na_rest + 3 * I_NaK) / (1000 / 1 * FF * tsi2)
  d(Na_t)/dtime = (I_Na_t + I_Na_rest + 3 * I_NaK_t) / (1000 / 1 * FF * tsi) - (Na_t - Na_e) / tau_Na
  d(Na_e)/dtime = (I_Na + I_Na_rest + 3 * I_NaK) / (1000 / 1 * FF * tsi3) + (Na_t - Na_e) / tau_Na2
  E_K = RR * TT / FF * ln(K_e / K_i)
  E_K_t = RR * TT / FF * ln(K_t / K_i)
  Cl_i = 156.5 / (5 + exp((-FF) * E_K / (RR * TT)))
  Cl_o = 156.5 - 5 * Cl_i
  Cl_i_t = 156.5 / (5 + exp((-FF) * E_K_t / (RR * TT)))
  Cl_o_t = 156.5 - 5 * Cl_i_t
  J_K = vS * (K_i - K_e * exp((-1) * FF * vS / (RR * TT))) / (1 - exp((-1) * FF * vS / (RR * TT)))
  J_K_t = vT * (K_i - K_t * exp((-1) * FF * vT / (RR * TT))) / (1 - exp((-1) * FF * vT / (RR * TT)))
  I_HH = {stim_amplitude if time >= stim_start and time <= stim_end and time - stim_start - floor((time - stim_start) / stim_period) * stim_period <= stim_duration; otherwise 0}
Component sarco_Cl_channel
  a = 1 / (1 + exp((vS - V_a) / A_a))
  J_Cl = vS * (Cl_i - Cl_o * exp(FF * vS / (RR * TT))) / (1 - exp(FF * vS / (RR * TT)))
  g_Cl = g_Cl_bar * a^4
  I_Cl = g_Cl * J_Cl / 45
Component sarco_IR_channel
  K_R = K_e * exp((-del) * E_K * FF / (RR * TT))
  g_IR_bar = G_K * K_R^2 / (K_K + K_R^2)
  y = 1 - (1 + K_S * (1 + K_R^2 / K_K) / (S_i^2 * exp(2 * (1 - del) * vS * FF / (RR * TT))))^(-1)
  g_IR = g_IR_bar * y
  Piecewise_Val = {1 if J_K > 0; otherwise 0}
  I_IR = g_IR * Piecewise_Val * J_K / 50
Component sarco_DR_channel
  values: n = 0.0108657, h_K = 0.993341
  alpha_n = alpha_n_bar * (vS - V_n) / (1 - exp((-(vS - V_n)) / K_alpha_n))
  beta_n = beta_n_bar * exp((-(vS - V_n)) / K_beta_n)
  h_K_inf = 1 / (1 + exp((vS - V_h_K_inf) / A_h_K_inf))
  tau_h_K = 1000 * exp((-(vS + 40)) / 25.75)
  d(n)/dtime = alpha_n * (1 - n) - beta_n * n
  d(h_K)/dtime = (h_K_inf - h_K) / tau_h_K
  g_DR = g_K_bar * n^4 * h_K
  I_DR = g_DR * J_K / 50
Component sarco_Na_channel
  values: m = 0.0404575, h = 0.455242, S = 0.540748
  alpha_h = alpha_h_bar * exp((-(vS - V_h)) / K_alpha_h)
  beta_h = beta_h_bar / (1 + exp((-(vS - V_h)) / K_beta_h))
  alpha_m = alpha_m_bar * (vS - V_m) / (1 - exp((-(vS - V_m)) / K_alpha_m))
  beta_m = beta_m_bar * exp((-(vS - V_m)) / K_beta_m)
  S_inf = 1 / (1 + exp((vS - V_S_inf) / A_S_inf))
  tau_S = 8571 / (0.2 + 5.65 * ((vS + V_tau) / 100)^2)
  J_Na = vS * (Na_i - Na_e * exp((-1) * FF * vS / (RR * TT))) / (1 - exp((-1) * FF * vS / (RR * TT)))
  d(m)/dtime = alpha_m * (1 - m) - beta_m * m
  d(h)/dtime = alpha_h * (1 - h) - beta_h * h
  d(S)/dtime = (S_inf - S) / tau_S
  g_Na = g_Na_bar * m^3 * h * S
  I_Na = g_Na * J_Na / 75
Component sarco_NaK_channel
  sig = 1 / 7 * (exp(Na_e / 67.3) - 1)
  f1 = (1 + 0.12 * exp((-0.1) * vS * FF / (RR * TT)) + 0.04 * sig * exp((-vS) * FF / (RR * TT)))^(-1)
  I_NaK_bar = FF * J_NaK_bar / ((1 + K_m_K / K_e)^2 * (1 + K_m_Na / Na_i)^3)
  I_NaK = I_NaK_bar * f1
Component sarco_Ca_channel
  values: E_Ca = 50 millivolt, d = 0.00804834, S = 70 millivolt
  g_Ca0 = {0.05 if time <= 100000; 0 if time > 100}
  d_infinity = 1 / (1 + exp((-24.6 - vS) / 11.3))
  tau_d = 80 * 1 / cosh((-0.031) * (vS + 37.1))
  alpha_d = d_infinity / tau_d
  beta_d = (1 - d_infinity) / tau_d
  d(d)/dtime = alpha_d * (1 - d) - beta_d * d
  f_inf = 1 / (1 + exp((vS + S) / 7))
  g_Ca = 1.25 * g_Ca0 * vS * 1 / (exp(0.117 * vS) - 1)
  I_Ca = g_Ca * d^2 * f_inf * (vS - E_Ca)
Component sarco_Ca_background
  values: g_bca = 0 milliS per cm2
  I_bCa = g_bca * (vS - E_Ca)
Component sarco_Na_Ca_exchanger
  values: k_NaCa = 1e-05 microA per cm2, n_NaCa = 3, d_NaCa = 0, gamma = 0.2, Ca_o = 2 milliM
  I_NaCa = k_NaCa * (exp(gamma * (n_NaCa - 2) * vS * FF / (RR * TT)) * Na_i^n_NaCa * Ca_o - exp((gamma - 1) * (n_NaCa - 2) * vS * FF / (RR * TT)) * Na_e^n_NaCa * Ca_2 / 1000) / ((1 + d_NaCa * (Ca_2 / 1000 * Na_e^n_NaCa + Ca_o * Na_i^n_NaCa)) * (1 + Ca_2 / (1000 * 0.0069)))
Component sarco_Ca_pump
  values: i_CaP_max = 0.009509 microA per cm2, k_CaP = 0.0002 milliM
  I_pCa = i_CaP_max * Ca_2 / 1000 / (Ca_2 / 1000 + k_CaP)
Component t_Cl_channel
  a_t = 1 / (1 + exp((vT - V_a) / A_a))
  J_Cl_t = vT * (Cl_i_t - Cl_o_t * exp(FF * vT / (RR * TT))) / (1 - exp(FF * vT / (RR * TT)))
  g_Cl_t = g_Cl_bar * a_t^4
  I_Cl_t = 0 * eta_Cl * g_Cl_t * J_Cl_t / 45
Component t_IR_channel
  K_R_t = K_t * exp((-del) * E_K_t * FF / (RR * TT))
  g_IR_bar_t = G_K * K_R_t^2 / (K_K + K_R_t^2)
  y_t = 1 - (1 + K_S * (1 + K_R_t^2 / K_K) / (S_i^2 * exp(2 * (1 - del) * vT * FF / (RR * TT))))^(-1)
  g_IR_t = g_IR_bar_t * y_t
  I_IR_t = 0 * eta_IR * g_IR_t * J_K_t / 50
Component t_DR_channel
  values: n_t = 0.0108657, h_K_t = 0.994514
  alpha_n_t = alpha_n_bar * (vT - V_n) / (1 - exp((-(vT - V_n)) / K_alpha_n))
  beta_n_t = beta_n_bar * exp((-(vT - V_n)) / K_beta_n)
  h_K_inf_t = 1 / (1 + exp((vT - V_h_K_inf) / A_h_K_inf))
  tau_h_K_t = 1 * exp((-(vT + 40)) / 25.75)
  d(n_t)/dtime = alpha_n_t * (1 - n_t) - beta_n_t * n_t
  d(h_K_t)/dtime = (h_K_inf_t - h_K_t) / tau_h_K_t
  g_DR_t = g_K_bar * n_t^4 * h_K_t
  I_DR_t = 0 * eta_DR * g_DR_t * J_K_t / 50
Component t_Na_channel
  values: m_t = 0.0404575, h_t = 0.455242, S_t = 0.541026
  alpha_h_t = alpha_h_bar * exp((-(vT - V_h)) / K_alpha_h)
  beta_h_t = beta_h_bar / (1 + exp((-(vT - V_h)) / K_beta_h))
  alpha_m_t = alpha_m_bar * (vT - V_m) / (1 - exp((-(vT - V_m)) / K_alpha_m))
  beta_m_t = beta_m_bar * exp((-(vT - V_m)) / K_beta_m)
  S_inf_t = 1 / (1 + exp((vT - V_S_inf) / A_S_inf))
  tau_S_t = 8571 / (0.2 + 5.65 * ((vT + V_tau) / 100)^2)
  J_Na_t = vT * (Na_i - Na_t * exp((-1) * FF * vT / (RR * TT))) / (1 - exp((-1) * FF * vT / (RR * TT)))
  d(m_t)/dtime = alpha_m_t * (1 - m_t) - beta_m_t * m_t
  d(h_t)/dtime = alpha_h_t * (1 - h_t) - beta_h_t * h_t
  d(S_t)/dtime = (S_inf_t - S_t) / tau_S_t
  g_Na_t = g_Na_bar * m_t^3 * h_t * S_t
  I_Na_t = 0 * eta_Na * g_Na_t * J_Na_t / 75
Component t_NaK_channel
  sig_t = 1 / 7 * (exp(Na_t / 67.3) - 1)
  f1_t = (1 + 0.12 * exp((-0.1) * vT * FF / (RR * TT)) + 0.04 * sig_t * exp((-vT) * FF / (RR * TT)))^(-1)
  I_NaK_bar_t = FF * J_NaK_bar / ((1 + K_m_K / K_t)^2 * (1 + K_m_Na / Na_i)^3)
  I_NaK_t = 0 * eta_NaK * I_NaK_bar_t * f1_t
Component t_Ca_channel
  values: g_Ca0_t = 0.05 milliS per cm2, E_Ca = 50 millivolt, d_t = 0.00804834
  d_t_infinity = 1 / (1 + exp((-24.6 - vT) / 11.3))
  tau_d_t = 80 * 1 / cosh((-0.031) * (vT + 37.1))
  alpha_d_t = d_t_infinity / tau_d_t
  beta_d_t = (1 - d_t_infinity) / tau_d_t
  d(d_t)/dtime = alpha_d_t * (1 - d_t) - beta_d_t * d_t
  g_Ca_t = g_Ca0_t * vT * 1 / (exp(0.117 * vT) - 1)
  I_Ca_t = 0 * g_Ca_t * d_t^2 * (vT - E_Ca)
Component t_Ca_background
  values: g_bca_t = 0.00025 milliS per cm2
  I_bCa_t = 0 * g_bca_t * (vT - E_Ca)
Component t_Na_Ca_exchanger
  values: k_NaCa = 1e-05 microA per cm2, n_NaCa = 3, d_NaCa = 0, gamma = 0.2, Ca_o = 2 milliM
  I_NaCa_t = 0 * k_NaCa * (exp(gamma * (n_NaCa - 2) * vT * FF / (RR * TT)) * Na_i^n_NaCa * Ca_o - exp((gamma - 1) * (n_NaCa - 2) * vT * FF / (RR * TT)) * Na_e^n_NaCa * Ca_1 / 1000) / ((1 + d_NaCa * (Ca_1 / 1000 * Na_e^n_NaCa + Ca_o * Na_i^n_NaCa)) * (1 + Ca_1 / (1000 * 0.0069)))
Component t_Ca_pump
  values: i_CaP_max = 0.009509 microA per cm2, k_CaP = 0.0002 milliM
  I_pCa_t = 0 * i_CaP_max * Ca_1 / 1000 / (Ca_1 / 1000 + k_CaP)
Component sternrios
  values: O_0 = 1.7247e-06, O_1 = 6.50397e-06, O_2 = 9.19759e-06, O_3 = 5.78079e-06, O_4 = 1.36248e-06, k_L = 0.002 per millisecond, k_Lm = 1000 per millisecond, f = 0.2, alpha1 = 0.2 per millisecond, K = 4.5 millivolt, Vbar = -20 millivolt, C_0 = 0.862351, C_1 = 0.130079, C_2 = 0.00735807, C_3 = 0.000184985, C_4 = 1.74398e-06
  k_C = 0.5 * alpha1 * exp((vT - Vbar) / (8 * K))
  k_Cm = 0.5 * alpha1 * exp((Vbar - vT) / (8 * K))
  d(C_0)/dtime = (-k_L) * C_0 + k_Lm * O_0 + (-4) * k_C * C_0 + k_Cm * C_1
  d(O_0)/dtime = k_L * C_0 + (-k_Lm) * O_0 + (-4) * k_C * O_0 / f + f * k_Cm * O_1
  d(C_1)/dtime = 4 * k_C * C_0 + (-k_Cm) * C_1 + (-k_L) * C_1 / f + f * k_Lm * O_1 + (-3) * k_C * C_1 + 2 * k_Cm * C_2
  d(O_1)/dtime = k_L * C_1 / f + (-k_Lm) * f * O_1 + 4 * k_C * O_0 / f + (-f) * k_Cm * O_1 + (-3) * k_C * O_1 / f + 2 * f * k_Cm * O_2
  d(C_2)/dtime = 3 * k_C * C_1 + (-2) * k_Cm * C_2 + (-k_L) * C_2 / f^2 + f^2 * k_Lm * O_2 + (-2) * k_C * C_2 + 3 * k_Cm * C_3
  d(O_2)/dtime = 3 * k_C * O_1 / f + (-2) * f * k_Cm * O_2 + k_L * C_2 / f^2 + (-k_Lm) * f^2 * O_2 + (-2) * k_C * O_2 / f + 3 * f * k_Cm * O_3
  d(C_3)/dtime = 2 * k_C * C_2 + (-3) * k_Cm * C_3 + (-k_L) * C_3 / f^3 + k_Lm * f^3 * O_3 + (-k_C) * C_3 + 4 * k_Cm * C_4
  d(O_3)/dtime = k_L * C_3 / f^3 + (-k_Lm) * f^3 * O_3 + 2 * k_C * O_2 / f + (-3) * k_Cm * f * O_3 + (-k_C) * O_3 / f + 4 * f * k_Cm * O_4
  d(C_4)/dtime = k_C * C_3 + (-4) * k_Cm * C_4 + (-k_L) * C_4 / f^4 + k_Lm * f^4 * O_4
  d(O_4)/dtime = k_C * O_3 / f + (-4) * f * k_Cm * O_4 + k_L * C_4 / f^4 + (-k_Lm) * f^4 * O_4
Component razumova
  values: nu_SR = 4.875 micromolar per millisecond micrometre3, K_SR = 1 micromolar, L_e = 2e-05 micrometre3 per millisecond, tau_R = 0.75 micrometre3 per millisecond, tau_SR_R = 0.75 micrometre3 per millisecond, L_x = 1.1 micrometre, R_R = 0.5 micrometre, SR_fract = 0.05, k_T_on = 0.04425 per micromolar per millisecond, k_T_off = 0.115 per millisecond, T_tot = 140 micromolar, k_P_on = 0.0417 per micromolar per millisecond, k_P_off = 0.0005 per millisecond, P_tot = 1500 micromolar, k_Mg_on = 3.3e-05 per micromolar per millisecond, k_Mg_off = 0.003 per millisecond, k_Cs_on = 4e-06 per micromolar per millisecond, k_Cs_off = 0.005 per millisecond, Cs_tot = 31000 micromolar, k_CATP_on = 0.15 per micromolar per millisecond, k_CATP_off = 30 per millisecond, k_MATP_on = 0.0015 per micromolar per millisecond, k_MATP_off = 0.15 per millisecond, tau_ATP = 0.375 micrometre3 per millisecond, tau_Mg = 1.5 micrometre3 per millisecond, k_0_on = 0 per millisecond, k_0_off = 0.15 per millisecond, k_Ca_on = 0.15 per millisecond, k_Ca_off = 0.05 per millisecond, f_o = 1.5 per millisecond, f_p = 15 per millisecond, h_o = 0.24 per millisecond, h_p = 0.18 per millisecond, g_o = 0.12 per millisecond, b_p = 2.867e-05 per millisecond, k_p = 3.62e-06 micrometre3 per millisecond, A_p = 1 per milliM3 per millisecond, B_p = 0.0001 per milliM2 per millisecond, PP = 6 milliM2, Ca_1 = 0.313818 micromolar, Ca_SR1 = 201.459 micromolar, Ca_2 = 0.0717221 micromolar, Ca_SR2 = 201.889 micromolar, Ca_T_2 = 3.7354 micromolar, Ca_P1 = 1053.78 micromolar, Ca_P2 = 525.832 micromolar, Mg_P1 = 405.955 micromolar, Mg_P2 = 886.273 micromolar, Ca_Cs1 = 4302.68 micromolar, Ca_Cs2 = 4310.58 micromolar, Ca_ATP1 = 0.662944 micromolar, Ca_ATP2 = 0.287943 micromolar, Mg_ATP1 = 7212.85 micromolar, Mg_ATP2 = 7212.86 micromolar, ATP1 = 786.491 micromolar, ATP2 = 786.855 micromolar, Mg1 = 916.676 micromolar, Mg2 = 916.673 micromolar, Ca_CaT2 = 0.0540922 micromolar, D_0 = 0.0161081 micromolar, D_1 = 0.0214551 micromolar, D_2 = 0.0495875 micromolar, A_1 = 0.00492722 micromolar, A_2 = 0.00394178 micromolar, P = 0.0166815 milliM, P_SR = 0.0167117 milliM, P_C_SR = 4.74748e-320 milliM, i2 = 300 micrometre3 per millisecond
  V_o = 0.95 * L_x * pi * R_R^2
  V_1 = 0.01 * V_o
  V_2 = 0.99 * V_o
  V_SR = SR_fract * L_x * pi * R_R^2
  V_SR1 = 0.01 * V_SR
  V_SR2 = 0.99 * V_SR
  T_0 = T_tot + -Ca_T_2 + -Ca_CaT2 + -D_0 + -D_1 + -D_2 + -A_1 + -A_2
  d(Ca_1)/dtime = i2 * (O_0 + O_1 + O_2 + O_3 + O_4) * (Ca_SR1 - Ca_1) / V_1 - nu_SR * Ca_1 / (Ca_1 + K_SR) / V_1 + L_e * (Ca_SR1 - Ca_1) / V_1 + (-tau_R) * (Ca_1 - Ca_2) / V_1 + -(k_P_on * Ca_1 * (P_tot + -Ca_P1 + -Mg_P1) + (-k_P_off) * Ca_P1) + -(k_CATP_on * Ca_1 * ATP1 + (-k_CATP_off) * Ca_ATP1) + (I_Ca_t + I_bCa_t + I_pCa_t + (-2) * I_NaCa_t) / (FF * tsi)
  d(Ca_SR1)/dtime = (-i2) * (O_0 + O_1 + O_2 + O_3 + O_4) * (Ca_SR1 - Ca_1) / V_SR1 + nu_SR * Ca_1 / (Ca_1 + K_SR) / V_SR1 + (-L_e) * (Ca_SR1 - Ca_1) / V_SR1 + (-tau_SR_R) * (Ca_SR1 - Ca_SR2) / V_SR1 + -(k_Cs_on * Ca_SR1 * (Cs_tot - Ca_Cs1) + (-k_Cs_off) * Ca_Cs1)
  d(Ca_2)/dtime = (-nu_SR) * Ca_2 / (Ca_2 + K_SR) / V_2 + L_e * (Ca_SR2 + -Ca_2) / V_2 + tau_R * (Ca_1 - Ca_2) / V_2 + -(k_T_on * Ca_2 * T_0 + (-k_T_off) * Ca_T_2 + k_T_on * Ca_2 * Ca_T_2 + (-k_T_off) * Ca_CaT2 + k_T_on * Ca_2 * D_0 + (-k_T_off) * D_1 + k_T_on * Ca_2 * D_1 + (-k_T_off) * D_2) + -(k_P_on * Ca_2 * (P_tot + -Ca_P2 + -Mg_P2) + (-k_P_off) * Ca_P2) + -(k_CATP_on * Ca_2 * ATP2 + (-k_CATP_off) * Ca_ATP2) + (-f_T) * (I_Ca_t + I_bCa_t + I_pCa_t + (-2) * I_NaCa_t) / (FF * tsi) - (I_Ca + I_bCa + I_pCa + (-2) * I_NaCa) / (FF * tsi2)
  Piecewise_Val_1 = {1 if P_SR * 0.001 / 1 * Ca_SR2 - PP > 0; otherwise 0}
  Piecewise_Val_2 = {1 if PP - P_SR * 0.001 / 1 * Ca_SR2 > 0; otherwise 0}
  d(Ca_SR2)/dtime = nu_SR * Ca_2 / (Ca_2 + K_SR) / V_SR2 + (-L_e) * (Ca_SR2 + -Ca_2) / V_SR2 + tau_SR_R * (Ca_SR1 + -Ca_SR2) / V_SR2 + -(k_Cs_on * Ca_SR2 * (Cs_tot + -Ca_Cs2) + (-k_Cs_off) * Ca_Cs2) - 1000 / 1 * (A_p * (P_SR * 0.001 / 1 * Ca_SR2 - PP) * Piecewise_Val_1 * 0.001 / 1 * P_SR * Ca_SR2 - B_p * P_C_SR * (PP - P_SR * 0.001 / 1 * Ca_SR2) * Piecewise_Val_2)
  d(Ca_T_2)/dtime = k_T_on * Ca_2 * T_0 + (-k_T_off) * Ca_T_2 + (-k_T_on) * Ca_2 * Ca_T_2 + k_T_off * Ca_CaT2 + (-k_0_on) * Ca_T_2 + k_0_off * D_1
  d(Ca_P1)/dtime = k_P_on * Ca_1 * (P_tot + -Ca_P1 + -Mg_P1) + (-k_P_off) * Ca_P1
  d(Ca_P2)/dtime = k_P_on * Ca_2 * (P_tot + -Ca_P2 + -Mg_P2) + (-k_P_off) * Ca_P2
  d(Mg_P1)/dtime = k_Mg_on * (P_tot + -Ca_P1 + -Mg_P1) * Mg1 + (-k_Mg_off) * Mg_P1
  d(Mg_P2)/dtime = k_Mg_on * (P_tot + -Ca_P2 + -Mg_P2) * Mg2 + (-k_Mg_off) * Mg_P2
  d(Ca_Cs1)/dtime = k_Cs_on * Ca_SR1 * (Cs_tot + -Ca_Cs1) + (-k_Cs_off) * Ca_Cs1
  d(Ca_Cs2)/dtime = k_Cs_on * Ca_SR2 * (Cs_tot + -Ca_Cs2) + (-k_Cs_off) * Ca_Cs2
  d(Ca_ATP1)/dtime = k_CATP_on * Ca_1 * ATP1 + (-k_CATP_off) * Ca_ATP1 + (-tau_ATP) * (Ca_ATP1 + -Ca_ATP2) / V_1
  d(Ca_ATP2)/dtime = k_CATP_on * Ca_2 * ATP2 + (-k_CATP_off) * Ca_ATP2 + tau_ATP * (Ca_ATP1 + -Ca_ATP2) / V_2
  d(Mg_ATP1)/dtime = k_MATP_on * Mg1 * ATP1 + (-k_MATP_off) * Mg_ATP1 + (-tau_ATP) * (Mg_ATP1 + -Mg_ATP2) / V_1
  d(Mg_ATP2)/dtime = k_MATP_on * Mg2 * ATP2 + (-k_MATP_off) * Mg_ATP2 + tau_ATP * (Mg_ATP1 + -Mg_ATP2) / V_2
  d(ATP1)/dtime = -(k_CATP_on * Ca_1 * ATP1 + (-k_CATP_off) * Ca_ATP1) + -(k_MATP_on * Mg1 * ATP1 + (-k_MATP_off) * Mg_ATP1) + (-tau_ATP) * (ATP1 + -ATP2) / V_1
  d(ATP2)/dtime = -(k_CATP_on * Ca_2 * ATP2 + (-k_CATP_off) * Ca_ATP2) + -(k_MATP_on * Mg2 * ATP2 + (-k_MATP_off) * Mg_ATP2) + tau_ATP * (ATP1 + -ATP2) / V_2
  d(Mg1)/dtime = -(k_Mg_on * (P_tot + -Ca_P1 + -Mg_P1) * Mg1 + (-k_Mg_off) * Mg_P1) + -(k_MATP_on * Mg1 * ATP1 + (-k_MATP_off) * Mg_ATP1) + (-tau_Mg) * (Mg1 + -Mg2) / V_1
  d(Mg2)/dtime = -(k_Mg_on * (P_tot + -Ca_P2 + -Mg_P2) * Mg2 + (-k_Mg_off) * Mg_P2) + -(k_MATP_on * Mg2 * ATP2 + (-k_MATP_off) * Mg_ATP2) + tau_Mg * (Mg1 + -Mg2) / V_2
  d(Ca_CaT2)/dtime = k_T_on * Ca_2 * Ca_T_2 + (-k_T_off) * Ca_CaT2 + (-k_Ca_on) * Ca_CaT2 + k_Ca_off * D_2
  d(D_0)/dtime = (-k_T_on) * Ca_2 * D_0 + k_T_off * D_1 + k_0_on * T_0 + (-k_0_off) * D_0
  d(D_1)/dtime = k_T_on * Ca_2 * D_0 + (-k_T_off) * D_1 + k_0_on * Ca_T_2 + (-k_0_off) * D_1 + (-k_T_on) * Ca_2 * D_1 + k_T_off * D_2
  d(D_2)/dtime = k_T_on * Ca_2 * D_1 + (-k_T_off) * D_2 + k_Ca_on * Ca_CaT2 + (-k_Ca_off) * D_2 + (-f_o) * D_2 + f_p * A_1 + g_o * A_2
  d(A_1)/dtime = f_o * D_2 + (-f_p) * A_1 + h_p * A_2 + (-h_o) * A_1
  d(A_2)/dtime = (-h_p) * A_2 + h_o * A_1 + (-g_o) * A_2
  d(P)/dtime = 0.001 / 1 * (h_o * A_1 - h_p * A_2) + (-1) * b_p * P + (-1) * k_p * (P - P_SR) / V_2
  d(P_SR)/dtime = k_p * (P - P_SR) / V_SR2 - 1 * (A_p * (P_SR * 0.001 / 1 * Ca_SR2 - PP) * Piecewise_Val_1 * 0.001 / 1 * P_SR * Ca_SR2 - B_p * P_C_SR * (PP - P_SR * 0.001 / 1 * Ca_SR2) * Piecewise_Val_2)
  d(P_C_SR)/dtime = 1 * (A_p * (P_SR * 0.001 / 1 * Ca_SR2 - PP) * Piecewise_Val_1 * 0.001 / 1 * P_SR * Ca_SR2 - B_p * P_C_SR * (PP - P_SR * 0.001 / 1 * Ca_SR2) * Piecewise_Val_2)

This is A mathematical model of fatigue in skeletal muscle force contraction (CellML model).

Publication: PMID 18080210

This cellML model is known to run in OpenCell, JSIM and COR to recreate the published results. The units have been checked in COR and they are consistent in as much as they are known to be equivalent. This particular version of the CellML model represents fast twitch muscle.
Abstract: The ability for muscle to repeatedly generate force is limited by fatigue. The cellular mechanisms behind muscle fatigue are complex and potentially include breakdown at many points along the excitation
The original paper reference is cited below:
A mathematical model of fatigue in skeletal muscle force contraction, Paul R. Shorten, Paul OJournal of Muscle Research and Cell Motility, 28, 293-313. PubMed ID: 18080210